Left side:
- a 3'-end 2',3'-cyclophospho-ribonucleotide-RNA: GENERIC:10464; reactive part a 3'-terminal ribonucleotide 2',3'-cyclic phosphate residue (CHEBI:83064)
- 2 x H2O [water]: CHEBI:15377; formula H2O, charge 0; SMILES O
Right side:
- a 3'-end ribonucleotide-RNA: GENERIC:17428; reactive part a 3'-terminal ribonucleotide residue (CHEBI:74896)
- phosphate [hydrogenphosphate]: CHEBI:43474; formula HO4P, charge -2; SMILES O=P([O-])([O-])O
- H(+) [hydron]: CHEBI:15378; formula H, charge 1; SMILES [H+]
Reaction SMILES (left to right): *[C@@H]1O[C@H](COP(*)(=O)[O-])[C@H]2OP(=O)([O-])O[C@H]21.[H]O[H].[H]O[H]>>*[C@@H]1O[C@H](COP(*)(=O)[O-])[C@@H](O)[C@H]1O.O=P([O-])([O-])O.[H+]
Status: approved, chemically balanced.

Enzymes curated in Swiss-Prot (7 proteins, 5 organisms):
- Homo sapiens (Human): ANGEL2, RNA 2',3'-cyclic phosphatase ANGEL2 (Q5VTE6; physiological direction left-to-right; experimental; PMID:32732418, PMID:36180430); ANGEL1, RNA 2',3'-cyclic phosphatase ANGEL1 (Q9UNK9; physiological direction left-to-right; experimental; PMID:32732418)
- Mus musculus (Mouse): Angel2, RNA 2',3'-cyclic phosphatase ANGEL2 (Q8K1C0; physiological direction left-to-right; experimental; PMID:36180430); Angel1, RNA 2',3'-cyclic phosphatase ANGEL1 (Q8VCU0; physiological direction left-to-right; by similarity)
- Bos taurus (Bovine): ANGEL2, RNA 2',3'-cyclic phosphatase ANGEL2 (A6H7I3; physiological direction left-to-right; by similarity)
- Danio rerio (Zebrafish) (Brachydanio rerio): angel2, RNA 2',3'-cyclic phosphatase angel2 (Q5RGT6; physiological direction left-to-right; by similarity)
- Rattus norvegicus (Rat): Angel1, RNA 2',3'-cyclic phosphatase ANGEL1 (B2RYM0; physiological direction left-to-right; by similarity)

Literature: PMID:32732418, PMID:36180430

These participants make up RHEA:85011: a 3'-end 2',3'-cyclophospho-ribonucleotide-RNA + 2 H2O = a 3'-end ribonucleotide-RNA + phosphate + H(+)
Gene Ontology function: GO:0160272 RNA 2',3'-cyclic phosphatase activity
